Causal activity model. Organism: Danio rerio.

1. activity of csde1 [mutant phenotype: PMID 37874038]
   is causally upstream of or within hematopoietic stem cell differentiation [mutant phenotype: PMID 37874038]

Gene products: csde1

Model: Hematopoietic stem cell differentiation enabled by csde1 Drer